coproporphyrin I(out) = coproporphyrin I(in)
Rhea reaction RHEA:74359

Left side:
- coproporphyrin I [coproporphyrin I(4−)] (outside): CHEBI:167478; formula C36H34N4O8, charge -4; SMILES CC1=C(CCC(=O)[O-])c2cc3[nH]c(cc4nc(cc5[nH]c(cc1n2)c(CCC(=O)[O-])c5C)C(CCC(=O)[O-])=C4C)c(CCC(=O)[O-])c3C
Right side:
- coproporphyrin I [coproporphyrin I(4−)] (inside): CHEBI:167478; formula C36H34N4O8, charge -4; SMILES CC1=C(CCC(=O)[O-])c2cc3[nH]c(cc4nc(cc5[nH]c(cc1n2)c(CCC(=O)[O-])c5C)C(CCC(=O)[O-])=C4C)c(CCC(=O)[O-])c3C
Reaction SMILES (left to right): CC1=C2/C=C3\N=C(/C=C4\N/C(=C\C5=N/C(=C\C(=C1CCC(=O)[O-])N2)C(C)=C5CCC(=O)[O-])C(C)=C4CCC(=O)[O-])C(C)=C3CCC(=O)[O-]>>CC1=C2/C=C3\N=C(/C=C4\N/C(=C\C5=N/C(=C\C(=C1CCC(=O)[O-])N2)C(C)=C5CCC(=O)[O-])C(C)=C4CCC(=O)[O-])C(C)=C3CCC(=O)[O-]
Status: approved, transport across a membrane, chemically balanced.

Literature: PMID:34594217, PMID:26383540
